Can Nimesulide Nanoparticles Be a Therapeutic Strategy for the Inhibition of the KRAS/PTEN Signaling Pathway in Pancreatic Cancer?
Can Nimesulide Nanoparticles Be a Therapeutic Strategy for the Inhibition of the KRAS/PTEN Signaling Pathway in Pancreatic Cancer?. Roseane Guimarães Ferreira, et al. Front Oncol. 2021;11:594917. PMC8329661, F6

These systems can be divided into two main groups: organic and inorganic carriers. Organic nanoparticles can be subdivided into: polymeric (homopolymers and copolymers) and lipids. Homopolymers include: nanospheres, nanocapsules, hydrogel, and dendrimers; copolymers are micelles and polymersomes. The lipid category comprises solid lipids, liposomes, and micelles, since metallic nanoparticles, fullerenes, carbon nanotubes, and ceramic nanoparticles are inorganic nanoparticles. From: Author.
